Organism: Homo sapiens
Source: CollecTRI2
Regulator class: transcription cofactor
Content: signed links from curated resources and from text mining of abstracts (ExTRI2); counts in brackets are statements of an increase or a decrease

Activated targets (26):
- ACSL4 (acyl-CoA synthetase long chain family member 4): ExTRI2; PMID 38148870
- AKT1 (AKT serine/threonine kinase 1): ExTRI2; PMID 31209930
- ATP2A2 (ATPase sarcoplasmic/endoplasmic reticulum Ca2+ transporting 2): ExTRI2; PMID 30487376
- BCL2 (BCL2 apoptosis regulator): ExTRI2; PMID 30119172
- BMP4 (bone morphogenetic protein 4): ExTRI2 (2 up, 0 down); PMID 36958298
- CCNB1 (cyclin B1): ExTRI2; PMID 35831365
- CCND1 (cyclin D1): ExTRI2 (2 up, 0 down); PMID 32686868, 35831365
- CDKN2A (cyclin dependent kinase inhibitor 2A): ExTRI2; PMID 38141838
- CEBPB (CCAAT enhancer binding protein beta): ExTRI2 (2 up, 0 down); PMID 34215724
- E2F1 (E2F transcription factor 1): ExTRI2; PMID 38219975
- ESR2 (estrogen receptor 2): ExTRI2; PMID 35024954
- GFI1B (growth factor independent 1B transcriptional repressor): ExTRI2, TRRUST, SIGNOR (7 up, 0 down); PMID 19965638
- HMGN1 (high mobility group nucleosome binding domain 1): ExTRI2; PMID 9315642
- LEF1 (lymphoid enhancer binding factor 1): ExTRI2; PMID 19805379
- LRP1 (LDL receptor related protein 1): ExTRI2 (2 up, 0 down); PMID 25937287
- MYF5 (myogenic factor 5): ExTRI2 (3 up, 1 down); PMID 27672022, 32686868
- MYOG (myogenin): ExTRI2; PMID 32686868
- POU5F1 (POU class 5 homeobox 1): ExTRI2 (2 up, 0 down); PMID 29218329
- PRKDC (protein kinase, DNA-activated, catalytic subunit): ExTRI2 (2 up, 0 down); PMID 9722660, 8048945
- PTGS2 (prostaglandin-endoperoxide synthase 2): ExTRI2; PMID 38148870
- RELA (RELA proto-oncogene, NF-kB subunit): ExTRI2; PMID 36958298
- SELP (selectin P): ExTRI2; PMID 37727529
- SOX2 (SRY-box transcription factor 2): ExTRI2 (2 up, 0 down); PMID 29218329
- TOP2A (DNA topoisomerase II alpha): ExTRI2; PMID 19223331
- VCAM1 (vascular cell adhesion molecule 1): ExTRI2; PMID 32944170
- ZEB1 (zinc finger E-box binding homeobox 1): ExTRI2; PMID 37969822

Repressed targets (19):
- AR (androgen receptor): ExTRI2; PMID 34719720
- BAX (BCL2 associated X, apoptosis regulator): ExTRI2 (1 up, 2 down); PMID 11748232, 30119172
- CCNA2 (cyclin A2): ExTRI2 (2 up, 1 down); PMID 27672022
- CDK6 (cyclin dependent kinase 6): ExTRI2; PMID 34333060
- CDKN1A (cyclin dependent kinase inhibitor 1A): ExTRI2, NTNU Curated (2 up, 2 down); PMID 11748232, 31209930, 38141838
- COL2A1 (collagen type II alpha 1 chain): ExTRI2; PMID 21890638
- DCTN6 (dynactin subunit 6): ExTRI2; PMID 31209930
- ESR1 (estrogen receptor 1): ExTRI2; PMID 34719720
- FTH1 (ferritin heavy chain 1): ExTRI2; PMID 38148870
- GPX4 (glutathione peroxidase 4): ExTRI2; PMID 38148870
- HMGB1 (high mobility group box 1): ExTRI2 (0 up, 2 down); PMID 34719720, 36539852
- HMOX1 (heme oxygenase 1): ExTRI2 (0 up, 3 down); PMID 35091064
- LDHB (lactate dehydrogenase B): ExTRI2; PMID 29463261
- LXN (latexin): ExTRI2 (0 up, 2 down); PMID 31171637
- MDM2 (MDM2 proto-oncogene): ExTRI2, NTNU Curated (1 up, 1 down); PMID 11748232
- NFE2L2 (NFE2 like bZIP transcription factor 2): ExTRI2 (0 up, 3 down); PMID 35091064
- RUNX2 (RUNX family transcription factor 2): ExTRI2; PMID 28916968, 21890638
- TNF (tumor necrosis factor): ExTRI2, TRRUST, CytReg (3 up, 1 down); PMID 18218727
- TP53 (tumor protein p53): ExTRI2 (4 up, 2 down); PMID 23828241, 11748232, 20036050

Targets with no sign in the literature, given a positive sign by the database's default rules (11):
- RPS6KB1 (ribosomal protein S6 kinase B1): ExTRI2; PMID 32686868
- DDX18 (DEAD-box helicase 18): ExTRI2; PMID 25284587
- HBB (hemoglobin subunit beta): ExTRI2; PMID 12555809, 8216745, 6303323
- ACSL1 (acyl-CoA synthetase long chain family member 1): ExTRI2; PMID 36309482
- TIMP2 (TIMP metallopeptidase inhibitor 2): ExTRI2; PMID 23828241
- IGF2BP2 (insulin like growth factor 2 mRNA binding protein 2): ExTRI2; PMID 27672022
- MMP2 (matrix metallopeptidase 2): ExTRI2; PMID 23828241
- HADH (hydroxyacyl-CoA dehydrogenase): ExTRI2; PMID 36309482
- TNNC1 (troponin C1, slow skeletal and cardiac type): NTNU Curated; PMID 9099875
- FBP1 (fructose-bisphosphatase 1): ExTRI2; PMID 29463261
- ACAA2 (acetyl-CoA acyltransferase 2): ExTRI2; PMID 36309482

Regulator: HMGB2 (high mobility group box 2)
